# scavenger receptor class B, member 1
KEGG ortholog K13885
Symbol: SCARB1

Pathways:
- Virion - Hepatitis viruses (map03272)
- Phagosome (map04145)
- map04900 (map04900)
- Ovarian steroidogenesis (map04913)
- Aldosterone synthesis and secretion (map04925)
- Cortisol synthesis and secretion (map04927)
- Cushing syndrome (map04934)
- Fat digestion and absorption (map04975)
- Bile secretion (map04976)
- Vitamin digestion and absorption (map04977)
- Cholesterol metabolism (map04979)
- Hepatitis C (map05160)

Functional classification:
- KEGG Orthology (KO) > Brite Hierarchies > Protein families: genetic information processing > Membrane trafficking
- KEGG Orthology (KO) > Brite Hierarchies > Protein families: signaling and cellular processes > Exosome
- Membrane trafficking > Endocytosis > Phagocytosis > Scavenger receptors
- Exosome > Exosomal proteins > Exosomal proteins of haemopoietic cells  (B-cell, T-cell, DC-cell, reticulocyte, and mast cell)

Genes in model organisms:
- Homo sapiens (human): SCARB1
- Mus musculus (house mouse): Scarb1
- Rattus norvegicus (rat): Scarb1
- Danio rerio (zebrafish): scarb1

Cross-references:
- GO: 0001875 0070506
- TC: 9.B.39.1.3

References:
- Calvo D and Vega MA. Identification, primary structure, and distribution of CLA-1, a novel member of the CD36/LIMPII gene family. J Biol Chem 268:18929-35 (1993) PMID:7689561
- Scarselli E et al. The human scavenger receptor class B type I is a novel candidate receptor for the hepatitis C virus. EMBO J 21:5017-25 (2002) doi:10.1093/emboj/cdf529
